Ppm1k: innate immunity interactions
Curated in InnateDB. Organism: Mus musculus.

- Ppm1k interacts with Irf8 (physical association; Ppm1k dna). chromatin immunoprecipitation array, macrophage, ascites, PMID 21731497